Actr3 (MGI:MGI:1921367)
Organism: Mus musculus
Type: Gene Ontology causal activity model

Annotated activities:
- Actr3 acts causally upstream of or within meiotic chromosome movement towards spindle pole [genetic interaction: PMID 23439682]
- Actr3 acts causally upstream of or within establishment or maintenance of cell polarity (occurs in oocyte) [genetic interaction: PMID 21494665]
- Actr3 acts causally upstream of or within meiotic cytokinesis (occurs in oocyte) [genetic interaction: PMID 21494665]
- Actr3 acts causally upstream of or within asymmetric cell division (input oocyte) [genetic interaction: PMID 21494665]
- Actr3 acts causally upstream of or within cellular response to type II interferon [genetic interaction: PMID 19144319]
- Actr3 acts causally upstream of or within meiotic cell cycle [genetic interaction: PMID 21494665]
- Actr3 acts causally upstream of or within spindle localization (occurs in oocyte) [genetic interaction: PMID 21494665]
- Actr3 has protein binding; input Wasl [physical interaction: PMID 15247266]
- Actr3 has protein binding; input Ehd2 [physical interaction: PMID 15247266]
Other statements:
- Actr3 (located in cell-cell junction) [direct assay: PMID 23793062]
- Actr3 (located in lamellipodium) [direct assay: PMID 14657280]